Organisms with evidence: Escherichia coli IHE3034, Vibrio anguillarum serovar O1, Pseudomonas aeruginosa, Micromonospora sp. ML1
Source: MetaCyc
The source copy stores no step order; order and directions below are inferred from shared metabolites.

Reactions in order:
1. L-cysteine + ATP + H+ => (L-cysteinyl)adenylate + diphosphate
   enzyme: L-cysteine adenylase [Escherichia coli IHE3034], encoded by clbJ (Q0P7K0), clbK (Q0P7K1)
   enzyme: L-cysteine adenylase [Vibrio anguillarum serovar O1], encoded by angR (Q6W4T3)
   enzyme: L-cysteine adenylase [Pseudomonas aeruginosa], encoded by pchE (Q9RFM8)
2. S-adenosyl-L-methionine + (L-cysteinyl)adenylate => (S-methyl-L-cysteinyl)adenylate + S-adenosyl-L-homocysteine + H+ (EC 2.1.1.-)
   enzyme: L-cysteine S-methyltransferase, gene not recorded
3. 4 S-adenosyl-L-methionine + 2 3-hydroxyquinaldyl-D-cysteinyl-glycyl-[non-ribosomal peptide synthase] + 2 (S-methyl-L-cysteinyl)adenylate + 2 L-cysteine + 2 ATP => thiocoraline dithiol + 2 non-ribosomal peptide synthase + 4 AMP + 2 diphosphate + 4 S-adenosyl-L-homocysteine + 10 H+ (EC 6.3.2.-)
   enzyme: S-demethyl-thiocoraline dithiol synthase [Micromonospora sp. ML1], encoded by tioS (Q333U7)
   follows step 4
4. a 3-hydroxyquinaldyl-[aryl-carrier protein] + L-cysteine + glycine + a non-ribosomal peptide synthase + 2 ATP => a 3-hydroxyquinaldyl-D-cysteinyl-glycyl-[non-ribosomal peptide synthase] + an aryl-carrier protein + 2 AMP + 2 diphosphate + 2 H+ (EC 6.3.2.-)
   enzyme: 3-hydroxyquinaldyl-D-cysteinyl-glycine synthase [Micromonospora sp. ML1], encoded by tioR (Q333U8)
   follows step 6
5. 3-hydroxyquinaldate + ATP + H+ => 3-hydroxyquinaldate adenylate + diphosphate (EC 2.7.7.-)
   enzyme: 3-hydroxyquinaldate adenylyltransferase [Micromonospora sp. ML1], encoded by tioJ (Q333V6)
6. 3-hydroxyquinaldate adenylate + an aryl-carrier protein => a 3-hydroxyquinaldyl-[aryl-carrier protein] + AMP + H+ (EC 2.3.1.-)
   enzyme: 3-hydroxy-quinaldate carrier protein [Micromonospora sp. ML1], encoded by tioO (Q333V1)
   follows step 4
7. thiocoraline dithiol + oxygen => thiocoraline + hydrogen peroxide (EC 1.8.3.-)
   no enzyme is linked to this step in the database
   follows step 3

Genes (8): clbJ, angR, pchE, clbK, tioS, tioR, tioJ, tioO

Pathway name: thiocoraline biosynthesis

Identifier: PWY-7737
Pathway class: Antibiotic Biosynthesis
Expected taxonomic range: Actinobacteria
